Possible Homo sapiens genes, matched automatically to the figure's text: CGAS, NOD2, MAVS, JAK1, TBK1, IRF3, IRF7, TLR4, TRAF3, IFNR, TYK2, MYD88, TLR3, TLR7, TLR8, TLR9, TRAF6
Possible Mus musculus genes, matched automatically to the figure's text: Cgas, Nod2, Mavs, Stat1, Ifna, Jak1, Tbk1, Irf3, Irf7, Tlr4, Traf3, Tyk2, Stat2, Myd88, Tlr3, Tlr7, Tlr8, Tlr9, Traf6

Caption: Interferon α/β production and receptor signaling. Recognition of microbial products by a range of PRR on the surface or inside the cell activates several distinct signaling pathways, inducing the expression of the genes encoding IFN α/β. Attachment of IFN-Is to IFN-α receptor stimulates several signaling pathways, creating different biological effects in the cell. The classical pathway contains STAT1–STAT2–IFN-IRF9 signaling complex (also known as ISGF3 complex). This complex binds to ISREs in gene promoters and activates ISGs. Heterodimers and homodimers of some STAT molecules including STAT3, STAT4, and STAT5 may also be activated downstream. MAPKs and the PI3K pathways are STAT independent signaling pathways that can also be involved following recognition of IFN α/β by the receptor. PRR, pattern recognition receptors; IFN α/β, Interferon α/β; IFN-I, type-I interferon; IFNAR, IFN-α receptor; STAT, signal transducer and activator of transcription 1; IRF9, IFN-regulatory factor 9; ISGF3, IFN-stimulated gene factor 3; ISREs, IFN-stimulated response elements; ISGs, IFN-stimulated genes; MAPKs, mitogen-activated protein kinases; PI3K, phosphoinositide 3 kinase; cGAS, cytosolic GAMP synthase; NOD2, NOD-containing protein 2; RIG, retinoic acid-inducible gene; MDA5, melanoma differentiation-associated gene 5; DAI, DNA-dependent activator of IRFs; TLR, toll like receptor; TRIF, TIR domain-containing adaptor protein inducing IFNβ; TRAM, TLR adaptor molecule (also known as TICAM2); TRAF, TNF receptor-associated factor; cGAMP, cyclic di-GMP-AMP; MAVS, mitochondrial antiviral signaling protein; TBK1, TANK-binding kinase 1; IKKε, IκB kinase-ε; MYD88, myeloid differentiation primary response protein 88; IRF, IFN-regulatory factor; Alt-IRF, IRFs other than IRF3 or IRF7; NF-κB, nuclear factor-κB; AP-1, activator protein 1; STING, stimulator of IFN genes; ER, endoplasmic reticulum; TYK2, tyrosine kinase 2; JAK1, Janus Kinase 1; GAS, γ-activated sequence.
Paper: Type-I interferons in the immunopathogenesis and treatment of Coronavirus disease 2019. Hossein Khorramdelazad, et al. Eur J Pharmacol. 2022 Jul 15;927:175051-175051. PMC9124632, F1
Pathway figure: Type-I interferons in the immunopathogenesis and treatment of Coronavirus disease 2019
